# HPV E6 to Notch signaling pathway
KEGG network element N00381, Homo sapiens
Type: Pathogen

Definition:
E6 -| MFNG -| NOTCH -> (NICD+RBPJ+MAML) => (HES1,HEY1)

Steps:
1. E6 (Alphapapillomavirus protein E6) inhibits MFNG.
2. MFNG inhibits NOTCH (NOTCH1, NOTCH2, NOTCH3, NOTCH4).
3. NOTCH leads to (NICD+RBPJ+MAML) (Notch intracellular domain+(RBPJ, RBPJL)+(MAML1, MAML2, MAML3)).
4. (NICD+RBPJ+MAML) induces expression of (HES1,HEY1).

Perturbants:
K21807 (E6)  E6; HPV protein E6

Metabolites:
Notch intracellular domain (C22528)

Genes:
MFNG; MFNG O-fucosylpeptide 3-beta-N-acetylglucosaminyltransferase (GeneID 4242)
NOTCH1; notch 1 (GeneID 4851)
NOTCH2; notch 2 (GeneID 4853)
NOTCH3; notch 3 (GeneID 4854)
NOTCH4; notch 4 (GeneID 4855)
RBPJ; recombination signal binding protein for immunoglobulin kappa J region (GeneID 3516)
RBPJL; recombination signal binding protein for immunoglobulin kappa J region like (GeneID 11317)
MAML1; mastermind like transcriptional coactivator 1 (GeneID 9794)
MAML2; mastermind like transcriptional coactivator 2 (GeneID 84441)
MAML3; mastermind like transcriptional coactivator 3 (GeneID 55534)
HES1; hes family bHLH transcription factor 1 (GeneID 3280)
HEY1; hes related family bHLH transcription factor with YRPW motif 1 (GeneID 23462)

Network maps:
NOTCH signaling (nt06511)
Human papillomavirus (HPV) (nt06166)

Pathways:
Human papillomavirus infection (hsa05165)

Diseases:
Cervical cancer (H00030)

References:
Chen J. Signaling pathways in HPV-associated cancers and therapeutic implications. Rev Med Virol 25 Suppl 1:24-53 (2015) doi:10.1002/rmv.1823
Veeraraghavalu K et al. Papillomavirus-mediated neoplastic progression is associated with reciprocal changes in JAGGED1 and manic fringe expression linked to notch activation. J Virol 78:8687-700 (2004) doi:10.1128/JVI.78.16.8687-8700.2004
Vliet-Gregg PA et al. NFX1-123 and human papillomavirus 16E6 increase Notch expression in keratinocytes. J Virol 87:13741-50 (2013) doi:10.1128/JVI.02582-13
